IL8- and CXCR1-mediated signaling events (part 2 of 3)
Source: NCI Pathway Interaction Database, through Pathway Commons. Organism: Homo sapiens.
The pairs below are inferred automatically from reactions and complexes. Any citations are for those, not for the pair itself.

Binary relations derived from the pathway's reactions:
- KRAS changes the state of ABI1 [PMID 1652056, 7982920, 8052307, 9029085, 9307042, 9593664 and 38 more]; ABI2, WASF1 [PMID 1652056, 7982920, 8052307, 9029085, 9307042, 9593664 and 25 more]; ADAP1 [PMID 1652056, 7982920, 8052307, 9029085, 9307042, 9593664 and 24 more]; AKT1 [PMID 1652056, 7637810, 7982920, 8052307, 8524413, 8617294 and 63 more]; AKT2, AKT3 [PMID 1652056, 7982920, 8052307, 9029085, 9307042, 9512493 and 24 more]; APC, ARHGEF4 [PMID 1652056, 7982920, 8052307, 9029085, 9307042, 9593664 and 24 more]; ARAP3 [PMID 1652056, 7982920, 8052307, 9029085, 9307042, 9593664 and 24 more]; ARF6 [PMID 1652056, 7982920, 8052307, 9029085, 9307042, 9593664 and 27 more]; BRK1, CYFIP2, NCKAP1 [PMID 1652056, 7982920, 8052307, 9029085, 9307042, 9593664 and 35 more]; BTK, ITK [PMID 1652056, 7982920, 8052307, 9029085, 9307042, 9326591 and 24 more]; CYTH1 [PMID 1652056, 7982920, 8052307, 9029085, 9072969, 9307042 and 25 more]; CYTH2 [PMID 1652056, 7982920, 8052307, 9029085, 9072969, 9307042 and 27 more]; CYTH3 [PMID 1652056, 7982920, 8052307, 9029085, 9072969, 9307042 and 28 more]; DOK1 [PMID 1652056, 7982920, 8052307, 9029085, 9307042, 9593664 and 25 more]; EPS8, SOS1 [PMID 1652056, 7982920, 8052307, 9029085, 9307042, 9593664 and 29 more]; GAB1 [PMID 1652056, 7982920, 8052307, 9029085, 9307042, 9593664 and 28 more]; GSN [PMID 1652056, 7982920, 8052307, 8744948, 9029085, 9307042 and 24 more]; HRAS [PMID 1549362, 1652056, 2116237, 2121370, 2833817, 7637787 and 55 more]; MTOR [PMID 1652056, 7982920, 8052307, 9029085, 9307042, 9593664 and 28 more]; PDPK1 [PMID 1652056, 7982920, 8052307, 9029085, 9307042, 9593664 and 25 more]; PIK3CA [PMID 1652056, 7982920, 8052307, 9029085, 9307042, 9593664 and 23 more]; RAC1 [PMID 1652056, 7627555, 7982920, 8052307, 9029085, 9307042 and 67 more]; SGK1 [PMID 1652056, 7982920, 8052307, 9029085, 9307042, 9593664 and 25 more]; VAV2 [PMID 1652056, 7982920, 8052307, 9029085, 9307042, 9438848 and 25 more]; WASF2 [PMID 1652056, 7982920, 8052307, 9029085, 9307042, 9593664 and 34 more].
- LAT changes the state of ABI1 [PMID 1652056, 7982920, 8052307, 9029085, 9307042, 9593664 and 38 more]; ABI2, WASF1 [PMID 1652056, 7982920, 8052307, 9029085, 9307042, 9593664 and 25 more]; ADAP1 [PMID 1652056, 7982920, 8052307, 9029085, 9307042, 9593664 and 24 more]; AKT1 [PMID 1652056, 7637810, 7982920, 8052307, 8524413, 8617294 and 63 more]; AKT2, AKT3 [PMID 1652056, 7982920, 8052307, 9029085, 9307042, 9512493 and 24 more]; APC, ARHGEF4 [PMID 1652056, 7982920, 8052307, 9029085, 9307042, 9593664 and 24 more]; ARAP3 [PMID 1652056, 7982920, 8052307, 9029085, 9307042, 9593664 and 24 more]; ARF6 [PMID 1652056, 7982920, 8052307, 9029085, 9307042, 9593664 and 27 more]; ARFGAP1 [PMID 1708307, 8125934, 8316840, 8903320, 9115251, 9388229 and 15 more]; BRK1, CYFIP2, NCKAP1 [PMID 1652056, 7982920, 8052307, 9029085, 9307042, 9593664 and 35 more]; BTK, ITK [PMID 1652056, 7518558, 7982920, 8052307, 8629002, 8630736 and 29 more]; CALM1, CALM2, CALM3 [PMID 1708307, 8125934, 8316840, 8903320, 9115251, 9398617 and 17 more]; CHN2 [PMID 1708307, 8125934, 8316840, 8903320, 9115251, 9398617 and 15 more]; CYTH1 [PMID 1652056, 7982920, 8052307, 9029085, 9072969, 9307042 and 25 more]; CYTH2 [PMID 1652056, 7982920, 8052307, 9029085, 9072969, 9307042 and 27 more]; CYTH3 [PMID 1652056, 7982920, 8052307, 9029085, 9072969, 9307042 and 28 more]; DOK1 [PMID 1652056, 7982920, 8052307, 9029085, 9307042, 9593664 and 25 more]; EPS8, SOS1 [PMID 1652056, 7982920, 8052307, 9029085, 9307042, 9593664 and 29 more]; GAB1 [PMID 1652056, 7982920, 8052307, 9029085, 9307042, 9593664 and 28 more]; GSN [PMID 1652056, 7982920, 8052307, 8744948, 9029085, 9307042 and 24 more]; HRAS [PMID 1371879, 1377053, 1379346, 1549362, 1569084, 1652056 and 202 more]; KRAS [PMID 1371879, 1377053, 1569084, 1708307, 1721591, 1898771 and 118 more]; MTOR [PMID 1652056, 7982920, 8052307, 9029085, 9307042, 9593664 and 27 more]; NFATC2 [PMID 1708307, 8125934, 8316840, 8903320, 9115251, 9398617 and 15 more]; NRAS [PMID 1371879, 1377053, 1379346, 1569084, 1708307, 1721591 and 126 more]; PDPK1 [PMID 1652056, 7982920, 8052307, 9029085, 9307042, 9593664 and 25 more]; PIK3CA [PMID 1652056, 7982920, 8052307, 9029085, 9307042, 9593664 and 23 more]; PRKCA [PMID 1708307, 7612269, 8034732, 8125934, 8316840, 8319594 and 29 more]; PRKCB [PMID 1708307, 7612269, 8034732, 8125934, 8316840, 8319594 and 23 more]; PRKCD [PMID 1708307, 7499357, 7612269, 7935392, 8034732, 8125934 and 37 more].
- Each of LAT, LCP2 changes the state of PRKCE [PMID 1708307, 7612269, 7737351, 8034732, 8125934, 8316840 and 28 more]; PRKCG [PMID 1708307, 8125934, 8316840, 8319594, 8903320, 9115251 and 17 more]; PRKCH [PMID 1708307, 8125934, 8316840, 8319594, 8903320, 9115251 and 15 more]; PRKCQ [PMID 1708307, 3919143, 7612269, 8034732, 8125934, 8316840 and 30 more]; PRRT2 [PMID 1708307, 8125934, 8316840, 8903320, 9115251, 9398617 and 16 more]; RAC1 [PMID 1652056, 7627555, 7982920, 8052307, 8990121, 9029085 and 84 more]; RASGRP1 [PMID 1708307, 7612269, 8034732, 8125934, 8316840, 8903320 and 24 more]; RASGRP2 [PMID 1708307, 7612269, 8034732, 8125934, 8316840, 8903320 and 24 more]; RRAS [PMID 1708307, 8125934, 8316840, 8903320, 9115251, 9228027 and 23 more]; SGK1 [PMID 1652056, 7982920, 8052307, 9029085, 9307042, 9593664 and 25 more]; TRPC3 [PMID 1708307, 7612269, 8034732, 8125934, 8316840, 8903320 and 22 more]; VAV2 [PMID 1652056, 7982920, 8052307, 9029085, 9307042, 9438848 and 25 more]; WASF2 [PMID 1652056, 7982920, 8052307, 9029085, 9307042, 9593664 and 34 more].
- LCK changes the state of ABI1 [PMID 1374684, 1381348, 1652056, 2466336, 2833705, 7543144 and 163 more]; ABI2, WASF1 [PMID 1374684, 1381348, 1652056, 2466336, 2833705, 7543144 and 151 more]; ADAP1 [PMID 1652056, 7982920, 8052307, 9029085, 9307042, 9593664 and 24 more]; AKT1 [PMID 1374684, 1381348, 1652056, 2466336, 2833705, 7543144 and 186 more]; AKT2 [PMID 1374684, 1381348, 1652056, 2466336, 2833705, 7543144 and 152 more]; AKT3 [PMID 1374684, 1381348, 1652056, 2466336, 2833705, 7543144 and 147 more]; APC, ARHGEF4 [PMID 1652056, 7982920, 8052307, 9029085, 9307042, 9593664 and 24 more]; ARAP3 [PMID 1652056, 7982920, 8052307, 9029085, 9307042, 9593664 and 24 more]; ARF6 [PMID 1652056, 7982920, 8052307, 9029085, 9307042, 9593664 and 27 more]; ARFGAP1 [PMID 1708307, 8125934, 8316840, 8903320, 9115251, 9388229 and 14 more]; BRK1, CYFIP2, NCKAP1, WASF2 [PMID 1374684, 1381348, 1652056, 2466336, 2833705, 7543144 and 159 more]; BTK [PMID 1374684, 1381348, 1652056, 1708307, 2466336, 2833705 and 166 more]; CALM1, CALM2, CALM3 [PMID 1708307, 1883394, 8125934, 8316840, 8903320, 9115251 and 31 more]; CHN2 [PMID 1708307, 8125934, 8316840, 8903320, 9115251, 9398617 and 17 more]; CYTH1 [PMID 1652056, 7982920, 8052307, 9029085, 9072969, 9307042 and 25 more]; CYTH2 [PMID 1652056, 7982920, 8052307, 9029085, 9072969, 9307042 and 27 more]; CYTH3 [PMID 1652056, 7982920, 8052307, 9029085, 9072969, 9307042 and 28 more]; DOK1 [PMID 1652056, 7982920, 8052307, 9029085, 9307042, 9593664 and 26 more]; EPS8 [PMID 1652056, 7982920, 8052307, 9029085, 9307042, 9593664 and 29 more]; GAB1 [PMID 1374684, 1381348, 1652056, 2466336, 2833705, 7543144 and 147 more]; GSN [PMID 1652056, 7982920, 8052307, 8744948, 9029085, 9307042 and 24 more]; HRAS [PMID 1379346, 1460037, 1532814, 1549362, 1652056, 1708307 and 110 more]; ITK [PMID 1374684, 1381348, 1652056, 2466336, 2833705, 7524075 and 162 more]; KRAS [PMID 1460037, 1532814, 1708307, 8125934, 8316840, 8903320 and 21 more]; MTOR [PMID 1652056, 7982920, 8052307, 9029085, 9307042, 9593664 and 27 more]; NFATC2 [PMID 1708307, 1883394, 8125934, 8316840, 8903320, 9115251 and 32 more]; NRAS [PMID 1379346, 1460037, 1532814, 1708307, 8125934, 8316840 and 29 more]; PDPK1 [PMID 1374684, 1381348, 1652056, 2466336, 2833705, 7543144 and 146 more]; PIK3CA [PMID 1652056, 7544353, 7629060, 7982920, 8034624, 8034711 and 38 more]; PRKCA [PMID 1708307, 1883394, 8125934, 8316840, 8319594, 8486706 and 37 more].
- LCK changes the state of PRKCB [PMID 1708307, 1883394, 7737351, 8125934, 8316840, 8319594 and 34 more]; PRKCD [PMID 1708307, 1883394, 7935392, 8125934, 8316840, 8319594 and 38 more]; PRKCE [PMID 1708307, 7737351, 8125934, 8316840, 8319594, 8486706 and 20 more]; PRKCG [PMID 1708307, 1883394, 8125934, 8316840, 8319594, 8903320 and 31 more]; PRKCH [PMID 1708307, 8125934, 8316840, 8319594, 8903320, 9115251 and 14 more]; PRKCQ [PMID 1708307, 3919143, 8125934, 8316840, 8319594, 8903320 and 24 more]; PRRT2 [PMID 1708307, 1883394, 8125934, 8316840, 8903320, 9115251 and 30 more]; RAC1 [PMID 1374684, 1381348, 1652056, 2466336, 2833705, 7543144 and 207 more]; RASGRP1 [PMID 1708307, 8125934, 8316840, 8903320, 9115251, 9398617 and 15 more]; RASGRP2 [PMID 1708307, 1883394, 8125934, 8316840, 8903320, 9115251 and 30 more]; RRAS [PMID 1708307, 7997267, 8125934, 8316840, 8903320, 9032297 and 26 more]; SGK1 [PMID 1652056, 7982920, 8052307, 9029085, 9307042, 9593664 and 25 more]; SOS1 [PMID 1374684, 1381348, 1652056, 1708307, 2466336, 2833705 and 177 more]; TRPC3 [PMID 1708307, 8125934, 8316840, 8903320, 9115251, 9398617 and 14 more]; VAV2 [PMID 1374684, 1381348, 1652056, 1708307, 2466336, 2833705 and 163 more].
- LCP2 changes the state of ABI1 [PMID 1652056, 7982920, 8052307, 9029085, 9307042, 9593664 and 38 more]; ABI2, WASF1 [PMID 1652056, 7982920, 8052307, 9029085, 9307042, 9593664 and 25 more]; ADAP1 [PMID 1652056, 7982920, 8052307, 9029085, 9307042, 9593664 and 24 more]; AKT1 [PMID 1652056, 7637810, 7982920, 8052307, 8524413, 8617294 and 63 more]; AKT2, AKT3 [PMID 1652056, 7982920, 8052307, 9029085, 9307042, 9512493 and 24 more]; APC, ARHGEF4 [PMID 1652056, 7982920, 8052307, 9029085, 9307042, 9593664 and 24 more]; ARAP3 [PMID 1652056, 7982920, 8052307, 9029085, 9307042, 9593664 and 24 more]; ARF6 [PMID 1652056, 7982920, 8052307, 9029085, 9307042, 9593664 and 27 more]; ARFGAP1 [PMID 1708307, 8125934, 8316840, 8903320, 9115251, 9388229 and 15 more]; BRK1, CYFIP2, NCKAP1 [PMID 1652056, 7982920, 8052307, 9029085, 9307042, 9593664 and 35 more]; BTK, ITK [PMID 1652056, 7518558, 7982920, 8052307, 8629002, 8630736 and 29 more]; CALM1, CALM2, CALM3 [PMID 1708307, 8125934, 8316840, 8903320, 9115251, 9398617 and 17 more]; CHN2 [PMID 1708307, 8125934, 8316840, 8903320, 9115251, 9398617 and 15 more]; CYTH1 [PMID 1652056, 7982920, 8052307, 9029085, 9072969, 9307042 and 25 more]; CYTH2 [PMID 1652056, 7982920, 8052307, 9029085, 9072969, 9307042 and 27 more]; CYTH3 [PMID 1652056, 7982920, 8052307, 9029085, 9072969, 9307042 and 28 more]; DOK1 [PMID 1652056, 7982920, 8052307, 9029085, 9307042, 9593664 and 25 more]; EPS8, SOS1 [PMID 1652056, 7982920, 8052307, 9029085, 9307042, 9593664 and 29 more]; GAB1 [PMID 1652056, 7982920, 8052307, 9029085, 9307042, 9593664 and 28 more]; GSN [PMID 1652056, 7982920, 8052307, 8744948, 9029085, 9307042 and 24 more]; HRAS [PMID 1379346, 1549362, 1652056, 1708307, 2116237, 2121370 and 106 more]; KRAS [PMID 1708307, 8125934, 8316840, 8903320, 9115251, 9398617 and 17 more]; MTOR [PMID 1652056, 7982920, 8052307, 9029085, 9307042, 9593664 and 27 more]; NFATC2 [PMID 1708307, 8125934, 8316840, 8903320, 9115251, 9398617 and 15 more]; NRAS [PMID 1379346, 1708307, 8125934, 8316840, 8903320, 9115251 and 25 more]; PDPK1 [PMID 1652056, 7982920, 8052307, 9029085, 9307042, 9593664 and 25 more]; PIK3CA [PMID 1652056, 7982920, 8052307, 9029085, 9307042, 9593664 and 23 more]; PRKCA [PMID 1708307, 7612269, 8034732, 8125934, 8316840, 8319594 and 29 more]; PRKCB [PMID 1708307, 7612269, 8034732, 8125934, 8316840, 8319594 and 23 more]; PRKCD [PMID 1708307, 7499357, 7612269, 7935392, 8034732, 8125934 and 37 more].
- LYN changes the state of ARFGAP1 [PMID 1319997, 1708307, 2558572, 3144974, 8125934, 8316840 and 21 more]; CALM1, CALM2, CALM3 [PMID 1319997, 1708307, 2558572, 3144974, 8125934, 8316840 and 23 more]; CHN2 [PMID 1319997, 1708307, 2558572, 3144974, 8125934, 8316840 and 21 more]; HRAS [PMID 1319997, 1371879, 1377053, 1379346, 1569084, 1708307 and 150 more]; KRAS [PMID 1319997, 1371879, 1377053, 1569084, 1708307, 1721591 and 130 more]; NFATC2 [PMID 1319997, 1708307, 2558572, 3144974, 8125934, 8316840 and 21 more]; NRAS [PMID 1319997, 1371879, 1377053, 1379346, 1569084, 1708307 and 134 more]; PRKCA [PMID 1319997, 1334462, 1708307, 2196173, 2558572, 3144974 and 38 more]; PRKCB [PMID 1319997, 1334462, 1708307, 2196173, 2558572, 3144974 and 32 more]; PRKCD [PMID 1319997, 1334462, 1708307, 2196173, 2558572, 3144974 and 47 more]; PRKCE [PMID 1319997, 1334462, 1708307, 2196173, 2558572, 3144974 and 37 more]; PRKCG [PMID 1319997, 1708307, 2558572, 3144974, 8125934, 8316840 and 23 more]; PRKCH [PMID 1319997, 1708307, 2558572, 3144974, 8125934, 8316840 and 21 more]; PRKCQ [PMID 1319997, 1334462, 1708307, 2196173, 2558572, 3144974 and 39 more]; PRRT2 [PMID 1319997, 1708307, 2558572, 3144974, 8125934, 8316840 and 22 more]; RASGRP1 [PMID 1319997, 1334462, 1708307, 2196173, 2558572, 3144974 and 33 more]; RASGRP2 [PMID 1319997, 1334462, 1708307, 2196173, 2558572, 3144974 and 33 more]; RRAS [PMID 1319997, 1708307, 2558572, 3144974, 8125934, 8316840 and 29 more]; TRPC3 [PMID 1319997, 1334462, 1708307, 2196173, 2558572, 3144974 and 31 more].
- MTG1 changes the state of ARRB1, ARRB2, CXCL8 [PMID 8702597, 9726994, 10196223, 10347185, 10623425, 12411301 and 3 more]; CXCR1 [PMID 8702597, 9726994, 10347185, 10623425, 12626541, 15028716]; PLCB1, PLCB2, PLCB3 [PMID 1328213, 8316840, 12039967].
- NRAS changes the state of ABI1 [PMID 1652056, 7982920, 8052307, 9029085, 9307042, 9593664 and 38 more]; ABI2, WASF1 [PMID 1652056, 7982920, 8052307, 9029085, 9307042, 9593664 and 25 more]; ADAP1 [PMID 1652056, 7982920, 8052307, 9029085, 9307042, 9593664 and 24 more]; AKT1 [PMID 1652056, 7637810, 7982920, 8052307, 8524413, 8617294 and 63 more]; AKT2, AKT3 [PMID 1652056, 7982920, 8052307, 9029085, 9307042, 9512493 and 24 more]; APC, ARHGEF4 [PMID 1652056, 7982920, 8052307, 9029085, 9307042, 9593664 and 24 more]; ARAP3 [PMID 1652056, 7982920, 8052307, 9029085, 9307042, 9593664 and 24 more]; ARF6 [PMID 1652056, 7982920, 8052307, 9029085, 9307042, 9593664 and 27 more]; BRK1, CYFIP2, NCKAP1 [PMID 1652056, 7982920, 8052307, 9029085, 9307042, 9593664 and 35 more]; BTK, ITK [PMID 1652056, 7982920, 8052307, 9029085, 9307042, 9326591 and 24 more]; CYTH1 [PMID 1652056, 7982920, 8052307, 9029085, 9072969, 9307042 and 25 more]; CYTH2 [PMID 1652056, 7982920, 8052307, 9029085, 9072969, 9307042 and 27 more]; CYTH3 [PMID 1652056, 7982920, 8052307, 9029085, 9072969, 9307042 and 28 more]; DOK1 [PMID 1652056, 7982920, 8052307, 9029085, 9307042, 9593664 and 25 more]; EPS8, SOS1 [PMID 1652056, 7982920, 8052307, 9029085, 9307042, 9593664 and 29 more]; GAB1 [PMID 1652056, 7982920, 8052307, 9029085, 9307042, 9593664 and 28 more]; GSN [PMID 1652056, 7982920, 8052307, 8744948, 9029085, 9307042 and 24 more]; HRAS [PMID 1549362, 1652056, 2116237, 2121370, 2833817, 7637787 and 55 more]; MTOR [PMID 1652056, 7982920, 8052307, 9029085, 9307042, 9593664 and 27 more]; PDPK1 [PMID 1652056, 7982920, 8052307, 9029085, 9307042, 9593664 and 25 more]; PIK3CA [PMID 1652056, 7982920, 8052307, 9029085, 9307042, 9593664 and 23 more]; RAC1 [PMID 1652056, 7627555, 7982920, 8052307, 9029085, 9307042 and 67 more]; SGK1 [PMID 1652056, 7982920, 8052307, 9029085, 9307042, 9593664 and 25 more]; VAV2 [PMID 1652056, 7982920, 8052307, 9029085, 9307042, 9438848 and 25 more]; WASF2 [PMID 1652056, 7982920, 8052307, 9029085, 9307042, 9593664 and 34 more].
- PDGFB changes the state of ABI1 [PMID 1374684, 1381348, 1652056, 2466336, 2833705, 7543144 and 163 more]; ABI2, WASF1 [PMID 1374684, 1381348, 1652056, 2466336, 2833705, 7543144 and 151 more]; ADAP1 [PMID 1652056, 7982920, 8052307, 9029085, 9307042, 9593664 and 24 more]; AKT1 [PMID 1374684, 1381348, 1652056, 2466336, 2833705, 7543144 and 185 more]; AKT2 [PMID 1374684, 1381348, 1652056, 2466336, 2833705, 7543144 and 149 more]; AKT3 [PMID 1374684, 1381348, 1652056, 2466336, 2833705, 7543144 and 144 more]; APC, ARHGEF4 [PMID 1652056, 7982920, 8052307, 9029085, 9307042, 9593664 and 24 more]; ARAP3 [PMID 1652056, 7982920, 8052307, 9029085, 9307042, 9593664 and 24 more]; ARF6 [PMID 1652056, 7982920, 8052307, 9029085, 9307042, 9593664 and 27 more]; ARFGAP1 [PMID 1708307, 8125934, 8316840, 8903320, 9115251, 9388229 and 14 more]; BRK1, CYFIP2, NCKAP1, WASF2 [PMID 1374684, 1381348, 1652056, 2466336, 2833705, 7543144 and 159 more]; BTK [PMID 1374684, 1381348, 1652056, 2466336, 2833705, 7543144 and 159 more]; CALM1 [PMID 1708307, 8125934, 8316840, 8903320, 9115251, 9398617 and 19 more]; CALM2, CALM3 [PMID 1708307, 8125934, 8316840, 8903320, 9115251, 9398617 and 16 more]; CHN2 [PMID 1708307, 8125934, 8316840, 8903320, 9115251, 9398617 and 14 more]; CYTH1 [PMID 1652056, 7982920, 8052307, 9029085, 9072969, 9307042 and 25 more]; CYTH2 [PMID 1652056, 7982920, 8052307, 9029085, 9072969, 9307042 and 27 more]; CYTH3 [PMID 1652056, 7982920, 8052307, 9029085, 9072969, 9307042 and 28 more]; DOK1 [PMID 1652056, 7982920, 8052307, 9029085, 9307042, 9593664 and 26 more]; EPS8 [PMID 1652056, 7982920, 8052307, 9029085, 9307042, 9593664 and 29 more]; GAB1 [PMID 1374684, 1381348, 1652056, 2466336, 2833705, 7543144 and 147 more]; GSN [PMID 1652056, 7982920, 8052307, 8744948, 9029085, 9307042 and 24 more]; HRAS [PMID 1371879, 1377053, 1379346, 1549362, 1569084, 1652056 and 212 more]; ITK [PMID 1374684, 1381348, 1652056, 2466336, 2833705, 7543144 and 147 more]; KRAS [PMID 1371879, 1377053, 1569084, 1708307, 1721591, 1898771 and 128 more]; MTOR [PMID 1652056, 7982920, 8052307, 9029085, 9307042, 9593664 and 27 more]; NFATC2 [PMID 1708307, 8125934, 8316840, 8903320, 9115251, 9398617 and 14 more]; NRAS [PMID 1371879, 1377053, 1379346, 1569084, 1708307, 1721591 and 136 more]; PDPK1 [PMID 1374684, 1381348, 1652056, 2466336, 2833705, 7543144 and 146 more]; PIK3CA [PMID 1652056, 7637810, 7982920, 8052307, 8086421, 8090789 and 32 more].
- PDGFB changes the state of PRKCA [PMID 1708307, 8125934, 8316840, 8319594, 8486706, 8903320 and 22 more]; PRKCB, PRKCG [PMID 1708307, 8125934, 8316840, 8319594, 8903320, 9115251 and 16 more]; PRKCD [PMID 1708307, 7935392, 8125934, 8316840, 8319594, 8903320 and 20 more]; PRKCE [PMID 1708307, 7737351, 8125934, 8316840, 8319594, 8486706 and 20 more]; PRKCH [PMID 1708307, 8125934, 8316840, 8319594, 8903320, 9115251 and 14 more]; PRKCQ [PMID 1708307, 3919143, 8125934, 8316840, 8319594, 8903320 and 20 more]; PRRT2 [PMID 1708307, 8125934, 8316840, 8903320, 9115251, 9398617 and 15 more]; RAC1 [PMID 1374684, 1381348, 1652056, 2466336, 2833705, 7543144 and 254 more]; RASGRP1 [PMID 1708307, 8125934, 8316840, 8903320, 9115251, 9398617 and 15 more]; RASGRP2 [PMID 1708307, 8125934, 8316840, 8903320, 9115251, 9398617 and 15 more]; RRAS [PMID 1708307, 8125934, 8316840, 8903320, 9115251, 9228027 and 22 more]; SGK1 [PMID 1652056, 7982920, 8052307, 9029085, 9307042, 9593664 and 25 more]; SOS1 [PMID 1374684, 1381348, 1652056, 2466336, 2833705, 7543144 and 167 more]; TRPC3 [PMID 1708307, 8125934, 8316840, 8903320, 9115251, 9398617 and 14 more]; VAV2 [PMID 1374684, 1381348, 1652056, 2466336, 2833705, 7543144 and 155 more].
- PDGFRB changes the state of ABI1 [PMID 1374684, 1381348, 1652056, 2466336, 2833705, 7543144 and 163 more]; ABI2, WASF1 [PMID 1374684, 1381348, 1652056, 2466336, 2833705, 7543144 and 151 more]; ADAP1 [PMID 1652056, 7982920, 8052307, 9029085, 9307042, 9593664 and 24 more]; AKT1 [PMID 1374684, 1381348, 1652056, 2466336, 2833705, 7543144 and 188 more]; AKT2 [PMID 1374684, 1381348, 1652056, 2466336, 2833705, 7543144 and 152 more]; AKT3 [PMID 1374684, 1381348, 1652056, 2466336, 2833705, 7543144 and 147 more]; APC, ARHGEF4 [PMID 1652056, 7982920, 8052307, 9029085, 9307042, 9593664 and 24 more]; ARAP3 [PMID 1652056, 7982920, 8052307, 9029085, 9307042, 9593664 and 24 more]; ARF6 [PMID 1652056, 7982920, 8052307, 9029085, 9307042, 9593664 and 27 more]; ARFGAP1 [PMID 1708307, 8125934, 8316840, 8903320, 9115251, 9388229 and 14 more]; BRK1, CYFIP2, NCKAP1, WASF2 [PMID 1374684, 1381348, 1652056, 2466336, 2833705, 7543144 and 159 more]; BTK [PMID 1374684, 1381348, 1652056, 2466336, 2833705, 7543144 and 159 more]; CALM1, CALM2, CALM3 [PMID 1708307, 8125934, 8316840, 8903320, 9115251, 9398617 and 16 more]; CHN2 [PMID 1708307, 8125934, 8316840, 8903320, 9115251, 9398617 and 14 more]; CYTH1 [PMID 1652056, 7982920, 8052307, 9029085, 9072969, 9307042 and 25 more]; CYTH2 [PMID 1652056, 7982920, 8052307, 9029085, 9072969, 9307042 and 27 more]; CYTH3 [PMID 1652056, 7982920, 8052307, 9029085, 9072969, 9307042 and 28 more]; DOK1 [PMID 1652056, 7982920, 8052307, 9029085, 9307042, 9593664 and 26 more]; EPS8 [PMID 1652056, 7982920, 8052307, 9029085, 9307042, 9593664 and 29 more]; GAB1 [PMID 1374684, 1381348, 1652056, 2466336, 2833705, 7543144 and 147 more]; GSN [PMID 1652056, 7982920, 8052307, 8744948, 9029085, 9307042 and 24 more]; HRAS [PMID 1371879, 1377053, 1379346, 1549362, 1569084, 1652056 and 214 more]; ITK [PMID 1374684, 1381348, 1652056, 2466336, 2833705, 7543144 and 147 more]; KRAS [PMID 1371879, 1377053, 1569084, 1708307, 1721591, 1898771 and 128 more]; MTOR [PMID 1652056, 7982920, 8052307, 9029085, 9307042, 9593664 and 27 more]; NFATC2 [PMID 1708307, 8125934, 8316840, 8903320, 9115251, 9398617 and 14 more]; NRAS [PMID 1371879, 1377053, 1379346, 1569084, 1708307, 1721591 and 136 more]; PDPK1 [PMID 1374684, 1381348, 1652056, 2466336, 2833705, 7543144 and 146 more]; PIK3CA [PMID 1652056, 7637810, 7982920, 8052307, 8086421, 8090789 and 32 more]; PRKCA [PMID 1708307, 8125934, 8316840, 8319594, 8486706, 8903320 and 22 more].
- PDGFRB changes the state of PRKCB, PRKCG [PMID 1708307, 8125934, 8316840, 8319594, 8903320, 9115251 and 16 more]; PRKCD [PMID 1708307, 7935392, 8125934, 8316840, 8319594, 8903320 and 20 more]; PRKCE [PMID 1708307, 7737351, 8125934, 8316840, 8319594, 8486706 and 20 more]; PRKCH [PMID 1708307, 8125934, 8316840, 8319594, 8903320, 9115251 and 14 more]; PRKCQ [PMID 1708307, 3919143, 8125934, 8316840, 8319594, 8903320 and 20 more]; PRRT2 [PMID 1708307, 8125934, 8316840, 8903320, 9115251, 9398617 and 15 more]; RAC1 [PMID 1374684, 1381348, 1652056, 2466336, 2833705, 7543144 and 254 more]; RASGRP1 [PMID 1708307, 8125934, 8316840, 8903320, 9115251, 9398617 and 15 more]; RASGRP2 [PMID 1708307, 8125934, 8316840, 8903320, 9115251, 9398617 and 15 more]; RRAS [PMID 1708307, 8125934, 8316840, 8903320, 9115251, 9228027 and 22 more]; SGK1 [PMID 1652056, 7982920, 8052307, 9029085, 9307042, 9593664 and 25 more]; SOS1 [PMID 1374684, 1381348, 1652056, 2466336, 2833705, 7543144 and 167 more]; TRPC3 [PMID 1708307, 8125934, 8316840, 8903320, 9115251, 9398617 and 14 more]; VAV2 [PMID 1374684, 1381348, 1652056, 2466336, 2833705, 7543144 and 155 more].
- PDPK1 changes the state of AKT1 [PMID 7637810, 8524413, 8617294, 8978681, 9065430, 9094314 and 1405 more].
- PIK3CA changes the state of ABI1 [PMID 1374684, 1381348, 1652056, 2466336, 2833705, 7543144 and 164 more]; ABI2, WASF1 [PMID 1374684, 1381348, 1652056, 2466336, 2833705, 7543144 and 152 more]; ADAP1 [PMID 1652056, 7982920, 8052307, 8744948, 9029085, 9307042 and 26 more]; AKT1 [PMID 1374684, 1381348, 1652056, 2466336, 2833705, 7543144 and 701 more]; AKT2 [PMID 1374684, 1381348, 1652056, 2466336, 2833705, 7543144 and 152 more]; AKT3 [PMID 1374684, 1381348, 1652056, 2466336, 2833705, 7543144 and 145 more]; APC, ARHGEF4 [PMID 1652056, 7982920, 8052307, 8744948, 9029085, 9307042 and 26 more]; ARAP3 [PMID 1652056, 7982920, 8052307, 8744948, 9029085, 9307042 and 26 more]; ARF6 [PMID 1652056, 7982920, 8052307, 8744948, 9029085, 9307042 and 40 more]; BRK1, CYFIP2, NCKAP1, WASF2 [PMID 1374684, 1381348, 1652056, 2466336, 2833705, 7543144 and 160 more]; BTK [PMID 1374684, 1381348, 1652056, 2466336, 2833705, 7543144 and 164 more]; CYTH1 [PMID 1652056, 7982920, 8052307, 8744948, 9029085, 9072969 and 27 more]; CYTH2 [PMID 1652056, 7982920, 8052307, 8744948, 9029085, 9072969 and 29 more]; CYTH3 [PMID 1652056, 7982920, 8052307, 8744948, 9029085, 9072969 and 30 more]; DOK1 [PMID 1652056, 7982920, 8052307, 8744948, 9029085, 9307042 and 27 more]; EPS8 [PMID 1652056, 7982920, 8052307, 8744948, 9029085, 9307042 and 31 more]; GAB1 [PMID 1374684, 1381348, 1652056, 2466336, 2833705, 7543144 and 148 more]; GSN [PMID 1652056, 7982920, 8052307, 8744948, 9029085, 9307042 and 25 more]; HRAS [PMID 1549362, 1652056, 2116237, 2121370, 2833817, 7637787 and 57 more]; ITK [PMID 1374684, 1381348, 1652056, 2466336, 2833705, 7543144 and 148 more]; MTOR [PMID 1652056, 7982920, 8052307, 8744948, 9029085, 9307042 and 29 more]; PDPK1 [PMID 1374684, 1381348, 1652056, 2466336, 2833705, 7543144 and 148 more]; RAC1 [PMID 1374684, 1381348, 1652056, 2466336, 2833705, 7543144 and 277 more]; SGK1 [PMID 1652056, 7982920, 8052307, 8744948, 9029085, 9307042 and 27 more]; SOS1 [PMID 1374684, 1381348, 1652056, 2466336, 2833705, 7543144 and 168 more]; VAV2 [PMID 1374684, 1381348, 1652056, 2466336, 2833705, 7543144 and 157 more].
- Each of PIK3CG, PIK3R6 changes the state of ABI1 [PMID 1374684, 1381348, 1652056, 2466336, 2833705, 7543144 and 163 more]; ABI2, WASF1 [PMID 1374684, 1381348, 1652056, 2466336, 2833705, 7543144 and 151 more]; ADAP1 [PMID 1652056, 7982920, 8052307, 9029085, 9307042, 9593664 and 24 more]; AKT1 [PMID 1374684, 1381348, 1652056, 2466336, 2833705, 7543144 and 185 more]; AKT2 [PMID 1374684, 1381348, 1652056, 2466336, 2833705, 7543144 and 149 more]; AKT3 [PMID 1374684, 1381348, 1652056, 2466336, 2833705, 7543144 and 144 more]; APC, ARHGEF4 [PMID 1652056, 7982920, 8052307, 9029085, 9307042, 9593664 and 24 more]; ARAP3 [PMID 1652056, 7982920, 8052307, 9029085, 9307042, 9593664 and 24 more]; ARF6 [PMID 1652056, 7982920, 8052307, 9029085, 9307042, 9593664 and 27 more]; BRK1, CYFIP2, NCKAP1, WASF2 [PMID 1374684, 1381348, 1652056, 2466336, 2833705, 7543144 and 159 more]; BTK [PMID 1374684, 1381348, 1652056, 2466336, 2833705, 7543144 and 159 more]; CYTH1 [PMID 1652056, 7982920, 8052307, 9029085, 9072969, 9307042 and 25 more]; CYTH2 [PMID 1652056, 7982920, 8052307, 9029085, 9072969, 9307042 and 27 more]; CYTH3 [PMID 1652056, 7982920, 8052307, 9029085, 9072969, 9307042 and 28 more]; DOK1 [PMID 1652056, 7982920, 8052307, 9029085, 9307042, 9593664 and 25 more]; EPS8 [PMID 1652056, 7982920, 8052307, 9029085, 9307042, 9593664 and 29 more]; GAB1 [PMID 1374684, 1381348, 1652056, 2466336, 2833705, 7543144 and 147 more]; GSN [PMID 1652056, 7982920, 8052307, 8744948, 9029085, 9307042 and 24 more]; HRAS [PMID 1549362, 1652056, 2116237, 2121370, 2833817, 7637787 and 55 more]; ITK [PMID 1374684, 1381348, 1652056, 2466336, 2833705, 7543144 and 147 more]; MTOR [PMID 1652056, 7982920, 8052307, 9029085, 9307042, 9593664 and 27 more]; PDPK1 [PMID 1374684, 1381348, 1652056, 2466336, 2833705, 7543144 and 146 more]; PIK3CA [PMID 1652056, 7982920, 8052307, 9029085, 9307042, 9593664 and 23 more]; RAC1 [PMID 1374684, 1381348, 1652056, 2466336, 2833705, 7543144 and 194 more]; SGK1 [PMID 1652056, 7982920, 8052307, 9029085, 9307042, 9593664 and 25 more]; SOS1 [PMID 1374684, 1381348, 1652056, 2466336, 2833705, 7543144 and 167 more]; VAV2 [PMID 1374684, 1381348, 1652056, 2466336, 2833705, 7543144 and 155 more].